MNXR161725: Phospholipid: diacylglycerol acyltransferase (14:0/16:1(9Z)/16:1(9Z))

Reaction: 1,2-Diacyl-sn-glycerol(14:0/16:1(9Z)) (MNXM1091499) + Phosphatidylcholine(16:0/16:1(9Z)) (MNXM1093719) = 1-16:0-2-lysophosphatidylcholine (MNXM1091649) + Triacylglycerol (14:0/16:1(9Z)/16:1(9Z)) (MNXM1094160)
Not balanced or not checked.
Compounds:
- 1,2-Diacyl-sn-glycerol(14:0/16:1(9Z)) (MNXM1091499; biggM:12dgr1401619Z)
- Phosphatidylcholine(16:0/16:1(9Z)) (MNXM1093719; biggM:pc1601619Z)
- 1-16:0-2-lysophosphatidylcholine (MNXM1091649; biggM:1agpc160)
- Triacylglycerol (14:0/16:1(9Z)/16:1(9Z)) (MNXM1094160; biggM:tag1401619Z1619Z)

The same reaction in each source database:
- BiGG PLDAGAT_MYRS_HDE_HDE_PC_2_c (Phospholipid: diacylglycerol acyltransferase (14:0/16:1(9Z)/16:1(9Z))): 1-16:0-2-lysophosphatidylcholine + Triacylglycerol (14:0/16:1(9Z)/16:1(9Z)) = 1,2-Diacyl-sn-glycerol(14:0/16:1(9Z)) + Phosphatidylcholine(16:0/16:1(9Z))
